Relations of Homo sapiens MRGPRX4 in Comparative Toxicogenomics Database, through Pathway Commons

MRGPRX4 is affected by Resveratrol [PMID 23557933]; benzo[a]pyrene [PMID 27901495]; bisphenol A [PMID 31601247]; fulvestrant [PMID 31601247]; leflunomide [PMID 28988120].